Disruption, Glucolipid metabolism
Key event 2300, AOP-Wiki

Level of organisation: Cellular
Cell type: eukaryotic cell
Component: process glucose metabolic process (GO:0006006), action disrupted
Component: process abnormal lipid metabolism (MP:0013245), action disrupted
Upstream events: Mitochondrial ATP production, decreased
Downstream events: impaired, Larval development
Taxa (evidence): zebrafish (high)
Life stages: Embryo (high), Juvenile (high)
Sex: Unspecific

Part of:
- DBDPE-induced inhibition of mitochondrial complex Ⅰ leading to population decline via neurotoxicity and metabotoxicity. (AOP 564, as key event)

How it works:
The metabolic processes of glucose and lipids are crucial components in living organisms. When these processes are disrupted, it can lead to various energy-related issues.

How it is measured or detected:
Metabolomics analysis and related biomarkers.